Organism: Homo sapiens

Regulation collected from pathway and interaction resources:
1. CSF1R (Macrophage colony-stimulating factor 1 receptor) acts on [this gene product] [Cellinker; PMID 32589946]
2. DNAJB11 (DnaJ homolog subfamily B member 11) acts on [this gene product] [connectomeDB2020; PMID 20335479]
3. HAPLN1 (Hyaluronan and proteoglycan link protein 1) acts on [this gene product] [Cellinker, Wojtowicz2020; PMID 32822567]
4. ICAM5 (Intercellular adhesion molecule 5) acts on [this gene product] [Cellinker, ICELLNET, Wojtowicz2020; PMID 32822567]
5. IGFBP7 (Insulin-like growth factor-binding protein 7) acts on [this gene product] [ICELLNET; PMID 32822567]
6. IGFBPL1 (Insulin-like growth factor-binding protein-like 1) acts on [this gene product] [ICELLNET; PMID 32822567]
7. LRRTM2 (Leucine-rich repeat transmembrane neuronal protein 2) acts on [this gene product] [Cellinker, Wojtowicz2020; PMID 32822567]
8. LTF (Lactotransferrin) acts on [this gene product] [ICELLNET; PMID 32822567]
9. WFIKKN2 (WAP, Kazal, immunoglobulin, Kunitz and NTR domain-containing protein 2) acts on [this gene product] [Cellinker, ICELLNET, Wojtowicz2020; PMID 32822567]
10. AR (Androgen receptor) regulates transcription of [this gene product] [HTRIdb; PMID 20610535]
11. FOXP3 (Forkhead box protein P3) regulates transcription of [this gene product] [HTRIdb; PMID 20554955]
12. hsa-miR-9 targets the mRNA of [this gene product] [miRTarBase; PMID 24007463]

Intercellular roles and location: adhesion, cell adhesion, cell surface, ecm, extracellular, intracellular, plasma membrane, plasma membrane transmembrane, receptor, transmembrane, transmembrane predicted

Target: PRTG
Identifier: Q2VWP7
Protein name: Protogenin